epha4b (ZFIN:ZDB-GENE-030826-6)
Organism: Danio rerio
Type: Gene Ontology causal activity model

Annotated activities:
- epha4b acts causally upstream of or within regulation of myelination [PMID 29350423]
- epha4b acts causally upstream of or within negative regulation of collateral sprouting of intact axon in response to injury [PMID 22922411]
- epha4b acts causally upstream of or within negative regulation of axon extension [PMID 22922411]